Pathway: S-adenosylmethioninamine biosynthesis
Organism: Picrophilus torridus (strain ATCC 700027 / DSM 9790 / JCM 10055 / NBRC 100828 / KAW 2/3)

Class: Amine and polyamine biosynthesis

Sub-pathway: S-adenosylmethioninamine from S-adenosyl-L-methionine
Step 1 of 1: S-adenosylmethionine decarboxylase proenzyme, gene speH (PTO1286), UniProt Q6KZI1, EC 4.1.1.50
  S-adenosyl-L-methionine + H(+) = S-adenosyl 3-(methylsulfanyl)propylamine + CO2 [RHEA:15981]
  Cofactors: pyruvate
  Function: Catalyzes the decarboxylation of S-adenosylmethionine to S-adenosylmethioninamine (dcAdoMet), the propylamine donor required for the synthesis of the polyamines spermine and spermidine from the diamine putrescine.
  Evidence for the pathway: by sequence model
